Reaction: Casein kinase I epsilon (MNXM1099625) + phosphate (MNXM9) = Casein kinase I epsilon phosphorylated (MNXM1099626) + H2O (WATER)
Not balanced or not checked.
Compounds:
- Casein kinase I epsilon (MNXM1099625; sabiorkM:29944)
- phosphate (MNXM9; chebi:43474), HO4P, charge -2, SMILES [H]OP(=O)([O-])[O-]
- Casein kinase I epsilon phosphorylated (MNXM1099626; sabiorkM:29945)
- H2O (WATER; mnx:WATER), H2O, charge 0, SMILES [H]O[H]

The same reaction in each source database:
- SABIO-RK: H2O + Casein kinase I epsilon phosphorylated = Phosphate + Casein kinase I epsilon

Names: protein-serine/threonine phosphatase
EC numbers: 3.1.3.16 (protein-serine/threonine phosphatase)
Source identifiers: SABIO-RK 14184
MetaNetX MNXR172084
